# chymotrypsin C
EC 3.4.21.2
Class: Hydrolases > Acting on peptide bonds (peptidases) > Serine endopeptidases

Reaction
  Preferential cleavage: Leu!, Tyr!, Phe!, Met!, Trp!, Gln!, Asn!

Comment
  Formed from pig chymotrypsinogen C, and from cattle subunit II of procarboxypeptidase A. Reacts more readily with Tos-Leu-CH2Cl than Tos-Phe-CH2Cl in contrast to chymotrypsin. In peptidase family S1 (trypsin family)

Orthologs
  chymotrypsin C (CTRC, K01311): human CTRC

History
  EC 3.4.21.2 created 1972

References
  Peanasky RJ et al. Mode of activation of N-terminal sequence of subunit II in bovine procarboxypeptidase A and of porcine chymotrypsinogen C. Biochim Biophys Acta 181:82-92 (1969) PMID:5792601
  Folk JE. Chymotrypsin C (porcine pancreas). Methods Enzymol 19:109-112 (1970)
  Wilcox PE. Chymotrypsinogens - chymotrypsins. Methods Enzymol 19:64-108 (1970)
